Decrease, leukocyte adherence
Key event 1377, AOP-Wiki

Level of organisation: Tissue
Upstream events: Activation, PTGS-2 (Prostaglandin-endoperoxide synthase 2)

Part of:
- Gastric ulcer formation (AOP 217, as key event)